Reaction: diphosphate (MNXM11) + Prenyl-tRNAs (MNXM680772) = dimethylallyl diphosphate (MNXM132) + Some-tRNA (MNXM681510)
Not balanced or not checked.
Compounds:
- diphosphate (MNXM11; chebi:33019), HO7P2, charge -3, SMILES [H]OP(=O)([O-])OP(=O)([O-])[O-]
- Prenyl-tRNAs (MNXM680772; seedM:cpd29544)
- dimethylallyl diphosphate (MNXM132; chebi:57623), C5H9O7P2, charge -3, SMILES CC(C)=CCOP(=O)([O-])OP(=O)([O-])[O-]
- Some-tRNA (MNXM681510; seedM:cpd29578)

The same reaction in each source database:
- ModelSEED: DMAPP + Some-tRNA = PPi + Prenyl-tRNAs

Names: RXN-4543.c
EC numbers: 2.5.1.8 (Transferred entry: 2.5.1.75)
Source identifiers: ModelSEED rxn28296
MetaNetX MNXR178253
